VIP
Organism: Homo sapiens
Source: CellChatDB complex, pathway

Members (4):
1. SCTR, VIP, VIPR1, VIPR2